MNXR178122: CHEBDEP-RXN.c

Reaction: CHEB-MONOMER (MNXM499353) + phosphate (MNXM9) = PHOSPHO-CHEB (MNXM680518)
Not balanced or not checked.
Compounds:
- CHEB-MONOMER (MNXM499353; seedM:cpd28716)
- phosphate (MNXM9; chebi:43474), HO4P, charge -2, SMILES [H]OP(=O)([O-])[O-]
- PHOSPHO-CHEB (MNXM680518; seedM:cpd29495)

The same reaction in each source database:
- ModelSEED rxn27754 (CHEBDEP-RXN.c): PHOSPHO-CHEB = Phosphate + CHEB-MONOMER
